CTP biosynthesis via de novo pathway in Thermococcus sibiricus (strain DSM 12597 / MM 739)

Class: Pyrimidine metabolism

Sub-pathway: UDP from UMP (UMPK route)
Step 1 of 1: Uridylate kinase, gene pyrH (TSIB_1322), UniProt C6A429, EC 2.7.4.22
  UMP + ATP = UDP + ADP [RHEA:24400]
  Regulation: Inhibited by UTP.
  Location: Cytoplasm
  Evidence for the pathway: by sequence model
